MNXR119437: 2-keto-4-hydroxy-5-phosphonopentanoate dehydratase

Reaction: 2-keto-4-hydroxy-5-phosphopentanoate (MNXM147372) = 2-keto-5-phospho-3-cis-pentenoate (MNXM147730) + H2O (WATER)
Mass and charge balanced.
Compounds:
- 2-keto-4-hydroxy-5-phosphopentanoate (MNXM147372; metacycM:CPD-16788), C5H7O7P, charge -2, SMILES O=C([O-])C(=O)CC(O)CP(=O)([O-])O
- 2-keto-5-phospho-3-cis-pentenoate (MNXM147730; metacycM:CPD-16793), C5H5O6P, charge -2, SMILES O=C([O-])C(=O)/C=C\CP(=O)([O-])O
- H2O (WATER; mnx:WATER), H2O, charge 0, SMILES [H]O[H]
EC numbers: 4.2.1

The same reaction in each source database:
- MetaCyc RXN-15546 (2-keto-4-hydroxy-5-phosphonopentanoate dehydratase): 2-keto-4-hydroxy-5-phosphopentanoate => 2-keto-5-phospho-3-cis-pentenoate + H2O
- ModelSEED rxn44027 (2-keto-4-hydroxy-5-phosphonopentanoate dehydratase): 2-keto-4-hydroxy-5-phosphopentanoate = H2O + 2-keto-5-phospho-3-cis-pentenoate
